Pathway figure: Inappropriate STAT activation in cancer cells
Paper: Oncogenic STAT Transcription Factors as Targets for Cancer Therapy: Innovative Strategies and Clinical Translation. Weiyuan Wang, et al. Cancers (Basel). 2024 Apr;16(7). PMC11011165, F1
Automatic matches of the figure's words to Homo sapiens gene names (unchecked): EGFR, SRC, BCR

Caption: Mechanisms of inappropriate STAT activation in cancer cells. STATs can be activated constitutively in cancer cells through a variety of mechanisms. This can include autocrine or paracrine production of cytokines that can activate these pathways, activation of upstream kinases through mutation (such as in JAKs), overexpression (such as EGFR), inappropriate activation (such as SRC), or activating translocations (such as in BCR-ABL), and loss of negative regulators (such as SOCS3). Rarely, the STATs can be activated by mutation within the STAT itself
